H2A ubiquitin ligase
Signalling relations curated in SPIKE. Organism: Homo sapiens.
Bmi1 is required for H2A ubiquitylation and suggest that H2A ubiquitylation regulates Bmi1-mediated gene expression.

- Complex with members: RNF2, RING1, PHC2, BMI1
- Downstream: H2A ubiquitin ligase regulates (effect not stated) H2A by ubiquitination, acting on H2AZ1 [Wei 2006, PMID 16751658]